# acetylindoxyl oxidase
EC 1.7.3.2
Class: Oxidoreductases > Acting on other nitrogenous compounds as donors > With oxygen as acceptor
Systematic name: N-acetylindoxyl:oxygen oxidoreductase

Reaction
- N-acetylindoxyl + O2 = N-acetylisatin + (?)

Reactions in KEGG
- N-Acetylisatin <=> N-Acetylindoxyl + Oxygen (R03873)

Substrates
- N-acetylindoxyl; O2

Products
- N-acetylisatin

Pathways
- Tryptophan metabolism (map00380)

History
- EC 1.7.3.2 created 1961

References
- BEEVERS H and FRENCH RC. Oxidation of N-acetylindoxyl by an enzyme from plants. Arch Biochem Biophys 50:427-39 (1954) PMID:13159343
